disodium (R,R)-5-(2-((2-(3-chlorophenyl)-2-hydroxyethyl)-amino)propyl)-1,3-benzodioxole-2,3-dicarboxylate
Didelphis virginiana, Comparative Toxicogenomics Database, MeSH C076126

Interactions in context:
- [disodium (R,R)-5-(2-((2-(3-chlorophenyl)-2-hydroxyethyl)-amino)propyl)-1,3-benzodioxole-2,3-dicarboxylate binds to and results in increased activity of ADRB3 protein] which results in decreased activity of Bethanechol (PMID 12404226)
- [disodium (R,R)-5-(2-((2-(3-chlorophenyl)-2-hydroxyethyl)-amino)propyl)-1,3-benzodioxole-2,3-dicarboxylate binds to and results in increased activity of ADRB3 protein] which results in decreased activity of Muscarinic Agonists (PMID 12404226)
- L 748,337 inhibits the reaction [disodium (R,R)-5-(2-((2-(3-chlorophenyl)-2-hydroxyethyl)-amino)propyl)-1,3-benzodioxole-2,3-dicarboxylate binds to and results in increased activity of ADRB3 protein] (PMID 12404226)
